Pathway figure: Stem cell-derived models to improve mechanistic understanding and prediction of human drug induced liver injury
Paper: Stem cell-derived models to improve mechanistic understanding and prediction of human drug induced liver injury. Christopher Goldring, et al. Hepatology. ;65(2):710-721. PMC5266558, F1

Caption: The physiological, pharmacological and toxicological characterisation of stem cell-derived hepatocytes is necessary before the cells can be fully utilised. This will include the use of toxicity/stress reporters, and a small panel of well-defined chemicals, thereby defining the toxicological purpose for which each line is suitable. This will position the new cells within a screening toolbox that could be validated for drug/chemical safety evaluation. The use of iPSC lines with drug toxicity-relevant mutations and the use of CRISPR technology to edit genes involved in drug metabolism may also be important in this regard.Abbreviation: AOP = Adverse Outcome Pathway
